Organism: Prochlorococcus marinus (strain MIT 9215)

Sub-pathway: L-arginine from L-ornithine and carbamoyl phosphate
Step 2 of 3: Argininosuccinate synthase, gene argG (P9215_19801), UniProt A8G7L2, EC 6.3.4.5
  L-citrulline + L-aspartate + ATP = 2-(N(omega)-L-arginino)succinate + AMP + diphosphate + H(+) [RHEA:10932]
  Location: Cytoplasm
  Evidence for the pathway: by sequence model
Step 3 of 3: Argininosuccinate lyase, gene argH (P9215_00111), UniProt A8G1Z9, EC 4.3.2.1
  2-(N(omega)-L-arginino)succinate = fumarate + L-arginine [RHEA:24020]
  Location: Cytoplasm
  Evidence for the pathway: by sequence model

Sub-pathway: N(2)-acetyl-L-ornithine from L-glutamate
Step 2 of 4: Acetylglutamate kinase, gene argB (P9215_05811), UniProt A8G3L5, EC 2.7.2.8
  N-acetyl-L-glutamate + ATP = N-acetyl-L-glutamyl 5-phosphate + ADP [RHEA:14629]
  Location: Cytoplasm
  Evidence for the pathway: by sequence model
Step 3 of 4: N-acetyl-gamma-glutamyl-phosphate reductase, gene argC (P9215_10001), UniProt A8G4T4, EC 1.2.1.38
  N-acetyl-L-glutamate 5-semialdehyde + phosphate + NADP(+) = N-acetyl-L-glutamyl 5-phosphate + NADPH + H(+) [RHEA:21588]
  Location: Cytoplasm
  Function: Catalyzes the NADPH-dependent reduction of N-acetyl-5-glutamyl phosphate to yield N-acetyl-L-glutamate 5-semialdehyde.
  Evidence for the pathway: by sequence model

Pathway: L-arginine biosynthesis (amino-acid biosynthesis) in Prochlorococcus marinus (strain MIT 9215).
